Possible Homo sapiens genes, matched automatically to the figure's text: PGM1, PGK1, TPI1, ACO1, TAL1, ACO2, MDH1, IDH1, IDH2, KGD4, GPD1, GPD2, ADH4

Caption: Expression changes of carbon metabolism genes in response to CAP treatment of stationary-phase cells in glucose medium. (a) Heatmap of expression fold changes (FCs) for genes involved in major carbon metabolism pathways. The log2FC values are color-coded as indicated, with grey boxes indicating non-significant expression changes (FDR > 0.05). (b) Carbon metabolism network scheme to map gene expression changes in response to CAP treatment in stationary-phase cells grown in glucose medium. Genes are colored according to their log2FC shown in (a): red indicates significantly induced genes (log2FC > 1), blue indicates significantly repressed genes (log2FC < −1), black indicates small fold changes (−1 < log2FC < 1), and grey indicates non-significant changes (FDR > 0.05)
Paper: Mitochondrial Translation Inhibition Triggers an Rst2-Controlled Transcriptional Reprogramming of Carbon Metabolism in Stationary-Phase Cells of Fission Yeast. Ying Luo, et al. Biomolecules. 2025 Oct;15(10). PMC12564598, F2
Pathway figure: Expression changes of carbon metabolism genes in response to CAP treatment of stationary-phase cells in glucose medium
